Reaction: (R)-carnitine (MNXM1105737) [side 1] + Eicosatetranoyl carnitine (MNXM8574) [side 2] = (R)-carnitine (MNXM1105737) [side 2] + Eicosatetranoyl carnitine (MNXM8574) [side 1]
Mass and charge balanced. Transport between compartments.
Compounds:
- (R)-carnitine (MNXM1105737; chebi:16347), C7H15NO3, charge 0, SMILES C[N+](C)(C)C[C@H](O)CC(=O)[O-]
- Eicosatetranoyl carnitine (MNXM8574; biggM:eicostetcrn), C27H45NO4, charge 0, SMILES CC/C=C\C/C=C\C/C=C\C/C=C\CCCCCCC(=O)O[C@H](CC(=O)[O-])C[N+](C)(C)C

The same reaction in each source database:
- BiGG: L-Carnitine [cytosol] + Eicosatetranoyl carnitine [mitochondrion] = L-Carnitine [mitochondrion] + Eicosatetranoyl carnitine [cytosol]

Names: HMR 2718

Source identifiers: BiGG HMR_2718
MetaNetX MNXR158585
